Curated chemical-gene interactions, Comparative Toxicogenomics Database
Organism: Mus musculus

Effects on cell and tissue processes:
- [Dextran Sulfate affects amine metabolic process] which results in decreased abundance of the compound, in Testis (PMID 35093514)

Compound: 1,3-dimethylbutylamine (MeSH C000601638)
